PDK1 family
Class: enzyme

Members:
3-phosphoinositide dependent protein kinase 1: PDPK1 (3-phosphoinositide dependent protein kinase 1)